Reaction: (R)-4'-phosphopantetheine + H2O = (R)-pantetheine + phosphate
Mass and charge balanced.
Compounds:
- (R)-4'-phosphopantetheine (MNXM373; chebi:61723), C11H21N2O7PS, charge -2, SMILES CC(C)(COP(=O)([O-])[O-])[C@@H](O)C(=O)NCCC(=O)NCCS
- H2O (WATER; mnx:WATER), H2O, charge 0, SMILES [H]O[H]
- (R)-pantetheine (MNXM727034; chebi:16753), C11H22N2O4S, charge 0, SMILES CC(C)(CO)[C@@H](O)C(=O)NCCC(=O)NCCS
- phosphate (MNXM9; chebi:43474), HO4P, charge -2, SMILES [H]OP(=O)([O-])[O-]

The same reaction in each source database:
- BiGG: Phosphate + Pantetheine = H2O H2O + Pantetheine 4'-phosphate
- KEGG: Pantetheine 4'-phosphate + H2O <=> Pantetheine + Orthophosphate
- Rhea: (R)-4'-phosphopantetheine + H2O = (R)-pantetheine + phosphate
- ModelSEED: H2O + Phosphopantetheine = Phosphate + Pantetheine
- VMH: Water + Pantetheine 4-phosphate => hydrogenphosphate + pantetheine

Names: Phosphatase (pan4p); Phosphatase, Extracellular; pantetheine-4'-phosphate phosphohydrolase; 4'-phosphopantetheine phosphatase
EC numbers: 3.1.3.-; 3.1.3.110 (4'-phosphopantetheine phosphatase)
Source identifiers: BiGG PAN4PP, BiGG PAN4PPe, KEGG R10748, Rhea 68328, ModelSEED rxn40478, VMH PAN4PP, VMH PAN4PPe
MetaNetX MNXR102343
